SCH 23390
Felis catus, Comparative Toxicogenomics Database, MeSH C534628

Interactions in context:
- SCH 23390 binds to and results in decreased activity of DRD1 protein (PMID 12887611)
